Halothane
Oryctolagus cuniculus, Comparative Toxicogenomics Database, MeSH D006221

Effects on cell and tissue processes:
- Halothane inhibits the reaction [Acetylcholine inhibits the reaction [Norepinephrine results in increased vasoconstriction]], in Aorta (PMID 3257364)
- Halothane inhibits the reaction [Norepinephrine results in increased vasoconstriction], in Aorta (PMID 3257364)
